Geranyl diphosphate biosynthesis in African swine fever virus (isolate Tick/Malawi/Lil 20-1/1983) (ASFV)

Class: Isoprenoid biosynthesis

Sub-pathway: geranyl diphosphate from dimethylallyl diphosphate and isopentenyl diphosphate
Step 1 of 1: Trans-prenyltransferase, gene Mal-082, UniProt Q8V9T7, EC 2.5.1.-, 2.5.1.1, 2.5.1.29, 2.5.1.10
  isopentenyl diphosphate + dimethylallyl diphosphate = (2E)-geranyl diphosphate + diphosphate [RHEA:22408]
  isopentenyl diphosphate + (2E)-geranyl diphosphate = (2E,6E)-farnesyl diphosphate + diphosphate [RHEA:19361]
  isopentenyl diphosphate + (2E,6E)-farnesyl diphosphate = (2E,6E,10E)-geranylgeranyl diphosphate + diphosphate [RHEA:17653]
  isopentenyl diphosphate + (2E,6E,10E)-geranylgeranyl diphosphate = (2E,6E,10E,14E)-geranylfarnesyl diphosphate + diphosphate [RHEA:25694]
  Cofactors: Mg(2+)
  Location: Host endoplasmic reticulum. Host membrane; Single-pass membrane protein
  Function: Trans-prenyltransferase that catalyzes the sequential condensation of isopentenyl diphosphate (IPP) with different allylic diphosphates, such as dimethylallyl diphosphate (DMAPP), geranyl diphosphate (GPP), farnesyl diphosphate (FPP) and geranylgeranyl diphosphate (GGPP), farnesyl diphosphate being the best allylic substrate.
